Reaction: Reduced glutathione + (1S,2R)-Naphthalene 1,2-oxide <-> (1R)-Glutathionyl-(2R)-hydroxy-1,2-dihydronaphthalene (SABIO-RK)
Pathways: Metabolism of xenobiotics by cytochrome P450
KEGG Reaction: R07003